MNXR159320: 2-lysophosphatidylcholine O-acyl transferase (16:0/18:3(6Z,9Z,12Z))

Reaction: 1-16:0-2-lysophosphatidylcholine (MNXM1091649) + (6Z,9Z,12Z)-octadecatrienoyl-CoA (MNXM1104071) = Phosphatidylcholine(16:0/18:3(6Z,9Z,12Z)) (MNXM1093724) + CoA (MNXM727276)
Not balanced or not checked.

The same reaction in each source database:
- BiGG LPCAT_PALM_GLNA_sn2_c (2-lysophosphatidylcholine O-acyl transferase (16:0/18:3(6Z,9Z,12Z))): Coenzyme A + Phosphatidylcholine(16:0/18:3(6Z,9Z,12Z)) = Gamma-linolenoyl-CoA + 1-16:0-2-lysophosphatidylcholine
